Data on one enzyme class from the literature (BRENDA) (part 3 of 14)
Reaction: Narrow endopeptidase specificity. Cleaves Pro-Leu-Ala-Gln-Ala-/-Val-Arg-Ser-Ser-Ser in the membrane-bound, 26-kDa form of tumor necrosis factor alpha (TNFalpha). Similarly cleaves other membrane-anchored, cell-surface proteins to 'shed' the extracellular domains
Substrates and products in Homo sapiens: amphiregulin + H2O -> ? (ADAM17, but not related ADAM10, is required for amphiregulin, TGF-alpha, and TNFR1 shedding) [Breshears 2012]; syndecan-1 + H2O -> ? (both ADAM10 and ADAM17 contribute to SDC1 shedding) [Breshears 2012]; TGF-alpha + H2O -> ? (ADAM17, but not related ADAM10, is required for amphiregulin, TGF-alpha, and TNFR1 shedding) [Breshears 2012]; tumor necrosis factor receptor 1 + H2O -> ? (ADAM17, but not related ADAM10, is required for amphiregulin, TGF-alpha, and TNFR1 shedding) [Breshears 2012]; Glu(EDANS)-Pro-Leu-Ala-Gln-Ala-Val-Arg-Ser-Ser(4O-(beta-D-Gal-(1->3)-alpha-D-GalNAc))-Ser-Lys(DABCYL) + H2O -> Glu(EDANS)-Pro-Leu-Ala-Gln-Ala + Val-Arg-Ser-Ser(4O-(beta-D-Gal-(1->3)-alpha-D-GalNAc))-Ser-Lys(DABCYL) [Minond 2012]; Glu(EDANS)-Pro-Leu-Ala-Gln-Ala-Val-Arg-Ser-Ser-Ser-Lys(DABCYL) + H2O -> Glu(EDANS)-Pro-Leu-Ala-Gln-Ala + Val-Arg-Ser-Ser-Ser-Lys(DABCYL) [Minond 2012]; interleukin-6 receptor + H2O -> ? (the cleavage site by ADAM17 is LPVQ357-/-DSSV, N-linked glycosylation sites are: Asn55, Asn93, Asn221, Asn350) [Minond 2012]; high throughput screening assays are developed using glycosylated and non-glycosylated substrate, and positional scanning, substrate specificity, overview [Minond 2012]; Pro-BTC + H2O -> ? (the cleavage site by ADAM17 is CVVA31-/-DGNS, N-linked glycosylation site is Asn34) [Minond 2012]; pro-EPR + H2O -> ? (the cleavage site by ADAM17 is DNPR59-/-VAQV, N-linked glycosylation site is Asn47) [Minond 2012]; pro-HB-EGF + H2O -> ? (the cleavage site by ADAM17 is RKVR62-/-DLQE, O-linked glycosylation sites are Thr75 and Thr85) [Minond 2012]; pro-TGFalpha + H2O -> ? (the cleavage site by ADAM17 is VAAA39-/-VVSH, N-linked glycosylation site is Asn25) [Minond 2012]; pro-tumor necrosis factor alpha + H2O -> ? (with and without a glycan moiety attached, glycosylation increases the enzyme activity. The cleavage site of TNFalpha by ADAM17 is only four residues away from a glycosylated residues, whereas glycosylation occurs 14 residues away from the TGFalpha cleavage site. Cleavage site for ADAM-17 is LAQA76-/-VRSS, O-linked glycosylation site is Ser80) [Minond 2012]; proheparin-binding EGF-like growth factor + H2O -> ? (product: cleavage occurs between residues RKVR62-DLQE. Substrate shows O-linked glycosylation 13 residues apart from scissile bond) [Minond 2012]; proTNF-alpha + H2O -> soluble TNF-alpha (product: cleavage occurs between residues LAQA76-VRSS. Substrate shows O-linked glycosylation 4 residues apart from scissile bond) [Minond 2012]
Substrates and products in Homo sapiens: protransforming growth factor alpha + H2O -> ? (product: cleavage occurs between residues AAA39-VVSH. Substrate shows N-linked glycosylation 14 residues apart from scissile bond) [Minond 2012]; transferrin receptor protein 1 + H2O -> ? (product: cleavage occurs between residues ECER100-LAGT. Substrate shows O-linked glycosylation 4 residues apart from scissile bond) [Minond 2012]; TRP1 + H2O -> ? (the cleavage site by ADAM17 is ECER100-/-LAGT, O-linked glycosylation sites are: Thr104, Asn251, Asn317, Asn727) [Minond 2012]; (EDANS)-ELAQAVRSSSRK-(DABCYL) + H2O -> ? (TNF-alpha derived substrate) [Stawikowska 2013]; (EDANS)-EPLAQAVRSSSK-(DABCYL) + H2O -> ? (TNF-alpha derived substrate) [Stawikowska 2013]; noncatalytic domains of ADAM17 do not directly bind to TNF-alpha derived substrates used but affect the binding nevertheless, most likely because of steric hindrance. Noncatalytic domains of ADAM17 affect the size/shape of the carbohydrate-binding pocket contained within the catalytic domain of ADAM17. Protease shows significantly decreased activity when the TNF-alpha-derived sequence is induced into alpha-helical conformation [Stawikowska 2013]; S80-glycosylated (EDANS)-ELAQAVRSSSRK-(DABCYL) + H2O -> ? (TNF-alpha derived substrate) [Stawikowska 2013]; S80-glycosylated (EDANS)-EPLAQAVRSSSK-(DABCYL) + H2O -> ? (TNF-alpha derived substrate) [Stawikowska 2013]; TNF-alpha + H2O -> ? [Stawikowska 2013]; mutations at the P2 site and the P2' site of the substrate peptide largely affect the peptide cleavage efficiency in the enzymaticassay. The P2/P2'sites may affect the efficiency of the conformation search for the correct peptide orientation, which in turn affects the substrate cleavage efficiency. Peptide PRYEA?YKMG is not a substrate [Liu 2014]; PLAAAVFSS + H2O -> PLAAA + VFSS (mutant peptide derived from TNF-alpha, very poor substrate) [Liu 2014]; PLAMAVMSS + H2O -> PLAMA + VMSS (mutant peptide derived from TNF-alpha, very poor substrate) [Liu 2014]; PLAQAVRSS + H2O -> PLAQA + VRSS (peptide derived from TNF-alpha) [Liu 2014]; CD16 + H2O -> ? (substrates CD16a and CD16b are IgG Fc receptors expressed by human natural killer cells and neutrophils, respectively. Substrates contain three separate cleavage sites in close proximity at P1/P1' positions Ala195/Val196, Val196/Ser197, and Thr198/Ile199, revealing a membrane proximal cleavage region in CD16. Mutation S197P effectively blocks CD16a and CD16b cleavage in cell-based assays. Mutant CD16a/S197P is resistant to cleavage when expressed in cells. The S197P mutation does not disrupt IgG binding by the receptor or its activation of NK92 cells by antibody-treated tumor cells) [Jing 2015]
Substrates and products in Homo sapiens: cell surface VEGF receptor Flt + H2O -> ? (product: release of an N-terminal extracellular fragment which can antagonize the effects of vascular endothelial growth factor) [Raikwar 2014]; cell surface VEGF receptor Flt + H2O -> ? (product: substrate can be cleaved to release an N-terminal extracellular fragment. Overexpression of ADAM10, EC 3.4.24.81, and ADAM17 increase cleavage while knockdown of ADAM10 and ADAM17 reduce N-terminal cleavage) [Raikwar 2014]; Mca-PLAQAVDpa-RSSSR-NH2 + H2O -> ? [Udechukwu 2017]
Metals and ions in Homo sapiens: Zn2+ (zinc metalloprotease) [Moss 1999, Reddy 2000, Schloendorff 2000, Lee 2002]; Zn2+ (zinc-dependent catalytic domain) [Black 2002]; Zn2+ [Mohan 2002]; Zinc (pronounced diversity in electronic and chemical properties between the catalytic zinc sites of tumor necrosis factor-alpha-converting enzyme and matrix metalloproteinases despite their high structural similarity) [Solomon 2004]; Zn2+ (contains a catalytic zinc ion) [Solomon 2007]; Zn2+ (a zinc metalloprotease) [Zhao 2011]; metalloprotease [Kuruppu 2014]; Zn2+ (active site zinc, metalloprotease) [Minond 2012]; Zn2+ (required) [Udechukwu 2017]
Activators (+) in Homo sapiens: lipopolysaccharide [Nelson 1999, Doedens 2000, Skovronsky 2001]; phorbol ester (stimulates the TACE-mediated release of TNF-alpha from cells) [Nelson 1999]; phorbol 12-myristate-13-acetate (PMA) [Doedens 2000]; phorbol ester [Doedens 2000, Schloendorff 2000, Zhang 2000, Skovronsky 2001, Vincent 2001, Black 2002, Parkin 2002]; N-formyl-L-methionyl-phenylalanine (ADAM17 substrates undergo efficient turnover during extended neutrophil activation by N-formyl-L-methionyl-phenylalanine) [Walcheck 2006]; phorbol-12-myristate 13-acetate [Qu 2007]; no apparent change in mRNA contents of TACE upon stimulation with IFN alpha, IFN beta and IFN gamma [Obeid 2007]; granulocyte-macrophage colony-stimulating factor (granulocyte-macrophage colony-stimulating factor GM-CSF and interleukin-4 in combination potently up-regulate tumor necrosis factor-alpha coverting enzyme TACE and activity in monocytes, causing ectodomain shedding of M-CSF receptor) [Hiasa 2009]; interleukin-4 (granulocyte-macrophage colony-stimulating factor GM-CSF and interleukin-4 in combination potently up-regulate tumor necrosis factor-alpha coverting enzyme TACE and activity in monocytes, causing ectodomain shedding of M-CSF receptor) [Hiasa 2009]; heparan sulfate (removal of cell surface heparan sulfate increases TACE activity and TACE-dependent formation of ErbB4 80 kDa intracellular domain) [Maeaettae 2009]; no effect: removal of chondroitin sulfate [Maeaettae 2009]; 12-HPETE (i.e. 12-hydroperoxy-5Z,8Z,10E,14Z-eicosatetraenoic acid, a peroxide synthesized in the platelet lipoxygenase pathway, induces TACE-mediated receptor cleavage) [Brill 2009]; glucose oxidase (oxidative damage via glucose oxidase or hydrogen peroxide activates TACE and induces shedding of its targets, glycoprotein Ibalpha and glycoprotein V, in murine and human platelets. The TACE activation is independent of platelet activation. TACE activation induced by hydrogen peroxide is dependent on p38 mitogen-activated protein kinase signalling, whereas protein kinase C, phosphoinositide 3-kinase, and caspases are not involved. Inhibition of p38 cytoplasmic targets, phospholipase A2 and heat shock protein 27, does not prevent shedding, whereas blocking 12-lipoxygenase or Src kinase slightly inhibits TACE activation) [Brill 2009]; hydrogen peroxide [Brill 2009]; anti-Ro/SSA autoantibody (i.e. antinuclear autoantibodies in the blood directed against Ro/Sjögren's syndrome ribonucleoprotein A antigen. Adalimumab appears to be significantly more efficacious than Etanercept in preventing TACE activation caused by anti-Ro/SSA autoantibodies) [Sisto 2009a]
Activators (+) in Homo sapiens: bortezomib (stimulates ADAM17-catalyzed shedding of CD30, blocks bortezomib-stimulated sCD30 release from L540 cells with an IC50 of approximately 230 nM) [Vahdat 2010]; substrate glycosylation increases the enzyme activity, overview [Minond 2012]; thrombin receptor agonistic peptide-6 (SFLLRN) [Lorenzen 2016]
Inhibitors (-) in Homo sapiens: Immunex compound 3 [Buxbaum 1998]; EDTA [Cerretti 1999, Brou 2000]; TAPI (hydroxamic acid-based broad-spectrum inhibitor of zinc metalloproteinases) [Cerretti 1999]; APMA (inhibits TACE completely) [Milla 1999]; GW9471 (hydroxamic acid competitive inhibitor that totally blocks TACE activity) [Milla 1999]; NaCl (dramatic inhibitory effect on the activity of TACE) [Milla 1999]; TACE-pro domain (pro domain is an inhibitor of the catalytic domain) [Milla 1999, Schloendorff 2000]; GW1988 [Moss 1999]; GW9471 [Moss 1999, Becherer 2000]; BB 1101 [Becherer 2000]; BB 1433 [Becherer 2000]; BB 16 [Becherer 2000]; BB 2116 [Becherer 2000]; BB 2516 [Becherer 2000]; BB 94 [Becherer 2000, Schloendorff 2000]; CGS 27023 [Becherer 2000]; CT 572 [Becherer 2000]; GI 129471 [Becherer 2000]; GM 6001 [Becherer 2000]; GW 3333 [Becherer 2000]; Hydroxamate [Becherer 2000, Schloendorff 2000, Parkin 2002]; KB-R7785 [Becherer 2000]; peptidomimetic hydroxamate [Becherer 2000]; Ro 31-9790 [Becherer 2000]; SC 903 [Becherer 2000]; SE 205 [Becherer 2000]; succinyl hydroxamate [Becherer 2000]; sulfonamide hydroxamate [Becherer 2000]; TAPI [Becherer 2000, Vincent 2001]; 1,10-phenanthroline [Brou 2000, Schloendorff 2000, Vincent 2001]; dithiothreitol [Brou 2000]; IC-3 (protects TACE from degradation by inhibiting either TACE itself or another metalloprotease) [Doedens 2000]; TIMP-3 (tissue inhibitor of metalloproteases-3, CAS: 147783-68-4, 171039-15-9, 13037-60-4) [Doedens 2000, Lee 2001, Black 2002, Lee 2002]; EndoH (full-length TACE is sensitive to EndoH, mature TACE is resistant) [Schloendorff 2000]; macrocyclic hydroxamic acid [Holms 2001, Xue 2001]; MMP-1 [Holms 2001]; MMP-2 [Holms 2001]; (2R)-5-nitroguanyl-2-([(2R,3S)-2-(cyclohexylmethyl)-3-cyclopropyl-3-[formyl(hydroxy)amino]propanoyl]-amino)-N-(1,3-thiazol-2-yl)pentanamide [Rabinowitz 2001]; (2R,3S)-N-[(1S)-4-(2-pyridylsulfonyl)guanyl-1-[(1,3-thiazol-2-ylamino)-carbonyl]butyl]-3-[formyl(hydroxy)amino]-2-isobutylhexanamide [Rabinowitz 2001]; (2R,3S)-N-[(1S)-4-(2-pyridylsulfonyl)guanyl-1-[(1,3-thiazol-2-ylamino)-carbonyl]butyl]-3-[formyl(hydroxy)amino]-2-[(4-methylcyclohexyl)-methyl]hexanamide [Rabinowitz 2001]; (2R,3S)-N-[(1S)-4-(2-pyridylsulfonyl)guanyl-1-[(1,3-thiazol-2-ylamino)-carbonyl]butyl]-3-[formyl(hydroxy)amino]-2-[(5-methyl-2-thienyl)methyl]hexanamide [Rabinowitz 2001]; (2R,3S)-N-[(1S)-4-(2-pyridylsulfonyl)guanyl-1-[(1,3-thiazol-2-ylamino)-carbonyl]butyl]-3-[formyl(hydroxy)amino]-4-methyl-2-[(4-methylcyclohexyl)methyl]pentanamide [Rabinowitz 2001]
Inhibitors (-) in Homo sapiens: (2R,3S)-N-[(1S)-4-methanesulfonylguanyl-1-[(1,3-thiazol-2-ylamino)carbonyl]butyl]-3-[formyl(hydroxy)amino]-2-isobutyl-4-methylpentanamide [Rabinowitz 2001]; (2R,3S)-N-[(1S)-4-methanesulfonylguanyl-1-[(1,3-thiazol-2-ylamino)carbonyl]butyl]-3-[formyl(hydroxy)amino]-2-isobutylhexanamide [Rabinowitz 2001]; (2R,3S)-N-[(1S)-4-methanesulfonylguanyl-1-[(1,3-thiazol-2-ylamino)carbonyl]butyl]-3-[formyl(hydroxy)amino]-4-methyl-2-[(4-methylcyclohexyl)methyl]pentanamide [Rabinowitz 2001]; (2R,3S)-N-[(1S)-4-methanesulfonylguanyl-2-methyl-1-[(1,3-thiazol-2-ylamino)carbonyl]butyl]-3-[formyl-(hydroxy)amino]-2-isobutyl-4-methylpentanamide [Rabinowitz 2001]; (2R,3S)-N-[(1S)-4-methanesulfonylguanyl-2-methyl-1-[(1,3-thiazol-2-ylamino)carbonyl]butyl]-3-[formyl-(hydroxy)amino]-2-isobutylhexanamide [Rabinowitz 2001]; (2R,3S)-N-[(1S)-4-methanesulfonylguanyl-2-methyl-1-[(1,3-thiazol-2-ylamino)carbonyl]butyl]-6,6,6-trifluoro-3-[formyl(hydroxy)amino]-2-isobutylhexanamide [Rabinowitz 2001]; (2R,3S)-N-[(1S)-4-nitroguanyl-1-[(1,3-thiazol-2-ylamino)carbonyl]butyl]-2-(cyclohexylmethyl)-3-[formyl(hydroxy)amino]hexanamide [Rabinowitz 2001]; (2R,3S)-N-[(1S)-4-nitroguanyl-1-[(1,3-thiazol-2-ylamino)carbonyl]butyl]-2-(cyclohexylmethyl)-6,6,6-trifluoro-3-[formyl(hydroxy)amino]hexanamide [Rabinowitz 2001]; (2R,3S)-N-[(1S)-4-nitroguanyl-1-[(1,3-thiazol-2-ylamino)carbonyl]butyl]-2-[(1S)-1-[formyl(hydroxy)amino]-2-phenylethyl]-4-methylpentanamide [Rabinowitz 2001]; (2R,3S)-N-[(1S)-4-nitroguanyl-1-[(1,3-thiazol-2-ylamino)carbonyl]butyl]-3-[formyl(hydroxy)amino]-2-[5-methyl-2-thienylmethyl]hexanamide [Rabinowitz 2001]; (2R,3S)-N-[(1S)-4-nitroguanyl-1-[(1,3-thiazol-2-ylamino)carbonyl]butyl]-3-[formyl(hydroxy)amino]-4-methyl-2-[(4-methylcyclohexyl)methyl]hexanamide [Rabinowitz 2001]; (2R,3S)-N-[(1S)-4-nitroguanyl-1-[(1,3-thiazol-2-ylamino)carbonyl]butyl]-3-[formyl(hydroxy)amino]-4-methyl-2-[(4-methylcyclohexyl)methyl]pentanamide [Rabinowitz 2001]; (2R,3S)-N-[(1S,2R)-4-nitroguanyl-2-methyl-1-[(1,3-thiazol-2-ylamino)carbonyl]butyl]-3-[formyl(hydroxy)amino]-2-isobutylhexanamide [Rabinowitz 2001]; (2R,3S)-N-{(1R)-4-nitroguanyl-1-[(1,3-thiazol-2-ylamino)carbonyl]butyl}-3-[formyl(hydroxy)amino]-2-isobutylhexanamide [Rabinowitz 2001]; (2S)-2-amino-5-({(E)-amino[(methylsulfonyl)imino]-methyl}amino)-N-(1,3-thiazol-2-yl)pentanamide hydrochloride [Rabinowitz 2001]; (2S)-2-[(tert-butoxycarbonyl)amino]-5-({(Z)-(methyl-sulfanyl)[(methylsulfonyl)imino]methyl}amino)pentanoic acid [Rabinowitz 2001]
Inhibitors (-) in Homo sapiens: (2S,3R)-2-[(tert-butoxycarbonyl)amino]-5-{[imino(2-oxido-2-oxohydrazino)methyl]amino}-3-methylpentanoic acid (3R) Nalpha-boc-Ngamma-nitro-3-methyl L-arginine [Rabinowitz 2001]; (2S,3R)-2-{[(benzyloxy)carbonyl]amino}-3-methyl-5-({(Z)-(methylsulfanyl)[(methylsulfonyl)imino]methyl}-amino)pentanoic acid [Rabinowitz 2001]; (2S,3R)-5-methanesulfonylguanyl-2-[((2R)-2-[(1S)-1-[formyl(hydroxy)amino]ethyl]-4-methylpentanoyl)amino]-3-methyl-N-(1,3-thiazol-2-yl)pentanamide [Rabinowitz 2001]; (2S,3R)-5-nitroguanyl-2-[((2R)-2-[(1S)-1-[formyl(hydroxy)amino]ethyl]-4-methylpentanoyl)amino]-3-methyl-N-(1,3-thiazol-2-yl)pentanamide [Rabinowitz 2001]; benzyl (1S,2R)-4-({(E)-amino[(methylsulfonyl)imino]-methyl}amino)-2-methyl-1-[(1,3-thiazol-2-ylamino)carbonyl]butylcarbamate [Rabinowitz 2001]; GW 3333 (N-hydroxyformamide TACE inhibitor) [Rabinowitz 2001]; L-NG-(2-pyridylsulfonyl)arginine2-aminothiazole amide hydochloride [Rabinowitz 2001]; L-NG-nitroarginine 2-aminothiazole amide dihydrochloride [Rabinowitz 2001]; tert-butyl (1S,2R)-4-{[imino(2-oxido-2-oxohydrazino)-methyl]amino}-2-methyl-1-[1,3-thiazol-2-ylaminocarbonyl]butylcarbamate [Rabinowitz 2001]; tert-butyl (2S,3R)-2-{[(benzyloxy)carbonyl]amino}-3-methyl-4-pentenoate [Rabinowitz 2001]; tert-butyl (2S,3R)-2-{[(benzyloxy)carbonyl]amino}-5-amino-3-methylpentanoate [Rabinowitz 2001]; tert-butyl (2S,3R)-2-{[(benzyloxy)carbonyl]amino}-5-azido-3-methylpentanoate [Rabinowitz 2001]; tert-butyl (2S,3R)-2-{[(benzyloxy)carbonyl]amino}-5-hydroxy-3-methylpentanoate [Rabinowitz 2001]; tert-butyl(1S)-4-({(Z)-(methylsulfanyl)[(methylsulfonyl)-imino]methyl}amino)-1-[(1,3-thiazol-2-ylamino)carbonyl]butylcarbamate [Rabinowitz 2001]; [((3R,4S)-4-{[(benzyloxy)carbonyl]}-4-carboxy-3-methylbutyl)amino](imino)methanaminium nitrate (3R) 3-methyl L-arginine nitric acid salt [Rabinowitz 2001]; TAPI-2 (hydroxamate-based inhibitor of matrix metalloproteases that has high activity against TACE) [Tsou 2001]; BB3103 [Vincent 2001]; peptide hydroxamate [Black 2002]; N-[DL-[2-(hydroxyamino-carbonyl)methyl]-4-methylpentanoyl]-L-3-(tert-butyl)glycyl-L-alanine,2-aminoethylamide [Jin 2002]; (4-bromobut-2-enyloxymethyl)benzene [Kottirsch 2002]; (4-methoxyphenyl)acetic acid 4-benzyloxybut-2-enyl ester [Kottirsch 2002]; 2(R)-benzyloxymethyl-N-(2,2-dimethyl-1(S)-methyl-carbamoylpropyl)-3-(S)-(4-methoxyphenyl)succinamic acid [Kottirsch 2002]; 3(R)-benzyloxymethyl-2-(S)-(4-methoxyphenyl)pent-4-enoic acid [Kottirsch 2002]; 3(R)-benzyloxymethyl-2-(S)-(4-methoxyphenyl)pent-4-enoic acid (2,2-dimethyl-1-(S)-methylcarbamoylpropyl)amide [Kottirsch 2002]
Inhibitors (-) in Homo sapiens: N1-benzyloxy-2(R)-benzyloxymethyl-N4-(2,2-dimethyl-1(S)-methylcarbamoylpropyl)-3(S)-(4-methoxyphenyl)-succinamide [Kottirsch 2002]; N4-(2,2-dimethyl-1(S)-methylcarbamoylpropyl)-N1-hydroxy-2(R)-hydroxymethyl-3(R)-(isobutyl)succinamide [Kottirsch 2002]; N4-(2,2-dimethyl-1(S)-methylcarbamoylpropyl)-N1-hydroxy-2(R)-hydroxymethyl-3(S)-(4-methoxyphenyl)succinamide [Kottirsch 2002]; N4-(2,2-dimethyl-1(S)-methylcarbamoylpropyl)-N1-hydroxy-2(R)-hydroxymethyl-3(S)-p-tolylsuccinamide [Kottirsch 2002]; N4-(2,2-dimethyl-1(S)-methylcarbamoylpropyl)-N1-hydroxy-2(R)-hydroxymethyl-3(S)-phenylsuccinamide [Kottirsch 2002]; succinate [Kottirsch 2002]; tumor necrosis factor-alpha protease inhibitor [Ringel 2006]; 4-[[4-(2-butynyloxy)phenyl]sulfonyl]-N-hydroxy-2,2-dimethyl-(3S)-thiomorpholinecarboxamide (IC50: 0.009 mM) [Bergmeier 2004]; N(R)-[2-(hydroxyaminocarbonyl)methyl]-4-methylpentanoyl-L-alanine amide (IC50: about 0.11 mM) [Bergmeier 2004]; tumor necrosis factor-alpha-converting enzyme pro domain (inhibition of the tumor necrosis factor-alpha-converting enzyme by its isolated pro domain, IC50: 70 nM) [Gonzales 2004]; TIMP-3 (85% inhibition at 10 nM) [Canault 2007]; TMI-2 (complete inhibition at 50 nM) [Canault 2007]; (3S)-4-[[4-(but-2-ynylamino)phenyl]sulfonyl]-N-hydroxy-2,2-dimethylthio-morpholine-3-carboxamide [Huang 2007]; 4-(4-but-2-ynylamino-benzenesulfonylmethyl)-1-(2-methyl-benzoyl)-piperidine-4-carboxylic acid hydroxyamide [Huang 2007]; 4-(4-but-2-ynylamino-benzenesulfonylmethyl)-1-(2-methyl-butyryl)-piperidine-4-carboxylic acid hydroxyamide [Huang 2007]; 4-(4-but-2-ynylamino-benzenesulfonylmethyl)-1-(propane-2-sulfonyl)-piperidine-4-carboxylic acid hydroxyamide [Huang 2007]; 4-(4-but-2-ynylamino-benzenesulfonylmethyl)-1-isobutyryl-piperidine-4-carboxylic acid hydroxyamide [Huang 2007]; 4-(4-but-2-ynylamino-benzenesulfonylmethyl)-1-pyridin-4-ylmethyl-piperidine-4-carboxylic acid hydroxyamide [Huang 2007]; 4-(4-but-2-ynylamino-benzenesulfonylmethyl)-piperidine-1,4-dicarboxylic acid 1-diethylamide 4-hydroxyamide [Huang 2007]; 4-(4-but-2-ynylamino-benzenesulfonylmethyl)-piperidine-4-carboxylic acid hydroxyamide [Huang 2007]; 4-[([4-[(1,1-dimethylbut-2-yn-1-yl)oxy]phenyl]sulfonyl)methyl]-N-hydroxy-1-(isopropylsulfonyl)piperidine-4-carboxamide [Huang 2007]; 4-[4-(4-hydroxy-but-2-ynylamino)-benzenesulfonylmethyl]-4-hydroxycarbamoyl-piperidine-1-carboxylic acid tert-butyl ester [Huang 2007]; BMS-561392 [Huang 2007]; PKF242-484 [Huang 2007]
Inhibitors (-) in Homo sapiens: Ro 32-7315 [Huang 2007]; tert-butyl 4-([[4-(but-2-ynylamino)phenyl]sulfonyl]methyl)-4-[(hydroxyamino)-carbonyl]piperidine-1-carboxylate [Huang 2007]; tert-butyl 4-[([4-[but-2-ynyl(methyl)amino]phenyl]sulfonyl)methyl]-4-[(hydroxyamino)carbonyl]piperidine-1-carboxylate [Huang 2007]; TMI-1 [Huang 2007]; [N-hydroxy-1-(isopropylsulfonyl)-4-[(4-[(1-methylbut-2-yn-1-yl)oxy]phenyl]sulfonyl)-methyl]piperidine-4-carboxamide [Huang 2007]; 2-(6-methyl-2-oxo-2H-chromen-3-ylmethyl)-pent-4-enoic acid hydroxyamide [Chun 2008]; 2-benzyl-N-hydroxy-3-(6-methyl-2-oxo-2H-chromen-3-yl)-propionamide [Chun 2008]; 3-(6-bromo-2-oxo-2H-chromen-3-yl)-N-hydroxy-propanamide [Chun 2008]; 3-(6-chloro-2-oxo-2H-chromen-3-yl)-N-hydroxy-propanamide [Chun 2008]; 3-(6-tert-butyl-2-oxo-2H-chromen-3-yl)-N-hydroxypropanamide [Chun 2008]; gelastatin hydroxamate [Chun 2008]; N-hydroxy-2-((6-methoxy-2H-chromen-3-yl)methyl)propanamide [Chun 2008]; N-hydroxy-2-methyl-3-(6-methyl-2-oxo-2H-chromen-3-yl)-propionamide [Chun 2008]; N-hydroxy-3-(2-oxo-2H-chromen-3-yl)propanamide [Chun 2008]; N-hydroxy-3-(6-methoxy-2-oxo-2H-chromen-3-yl)propanamide [Chun 2008]; N-hydroxy-3-(6-methyl-2-oxo-2H-chromen-3-yl)propanamide [Chun 2008]; 1-(1,3-benzoxazol-2-yl)-4-([[4-(but-2-yn-1-yloxy)phenyl]sulfonyl]methyl)-N-hydroxypiperidine-4-carboxamide [Condon 2007]; 1-(1H-benzimidazol-2-yl)-4-([[4-(but-2-yn-1-yloxy)phenyl]sulfonyl]methyl)-N-hydroxypiperidine-4-carboxamide [Condon 2007]; 1-ethylpropyl 4-([[4-(but-2-yn-1-yloxy)phenyl]sulfonyl]methyl)-4-(hydroxycarbamoyl)piperidine-1-sulfinate [Condon 2007]; 1-methyl-2-morpholin-4-ylethyl 4-([[4-(but-2-yn-1-yloxy)phenyl]sulfonyl]methyl)-4-(hydroxycarbamoyl)piperidine-1-sulfinate [Condon 2007]; 1-methylethyl 4-([[4-(but-2-yn-1-yloxy)phenyl]sulfonyl]methyl)-4-(hydroxycarbamoyl)piperidine-1-sulfinate [Condon 2007]; 1-[(4-acetylpiperazin-1-yl)sulfonyl]-4-([[4-(but-2-yn-1-yloxy)phenyl]sulfonyl]methyl)-N-hydroxypiperidine-4-carboxamide [Condon 2007]; 2-morpholin-4-ylethyl 4-([[4-(but-2-yn-1-yloxy)phenyl]sulfonyl]methyl)-4-(hydroxycarbamoyl)piperidine-1-sulfinate [Condon 2007]; 4-([[4-(but-2-yn-1-yloxy)phenyl]sulfonyl]methyl)-1-(dimethylsulfamoyl)-N-hydroxypiperidine-4-carboxamide [Condon 2007]; 4-([[4-(but-2-yn-1-yloxy)phenyl]sulfonyl]methyl)-1-[(2,5-dichlorothiophen-3-yl)sulfonyl]-N-hydroxypiperidine-4-carboxamide [Condon 2007]; 4-([[4-(but-2-yn-1-yloxy)phenyl]sulfonyl]methyl)-1-[(2,5-dimethyl-1,3-thiazol-4-yl)sulfonyl]-N-hydroxypiperidine-4-carboxamide [Condon 2007]

Enzyme: EC 3.4.24.86: ADAM 17 endopeptidase.

References:
[Buxbaum 1998] Buxbaum, J.D.; Liu, K.N.; Luo, Y.; Slack, J.L.; Stocking, K.L.; Peschon, J.J.; Johnson, R.S.; Castner, B.J.; Cerretti, D.P.; Black, R.A. Evidence that tumor necrosis factor alpha converting enzyme is involved in regulated alpha-secretase cleavage of the Alzheimer amyloid protein precursor (1998), J. Biol. Chem., 273, 27765-27767.
[Cerretti 1999] Cerretti, D.P. Characterization of the tumor necrosis factor alpha-converting enzyme, TACE/ADAM17 (1999), Biochem. Soc. Trans., 27, 219-223.
[Milla 1999] Milla, M.E.; Leesnitzer, M.A.; Moss, M.L.; Clay, W.C.; Carter, H.L.; Miller, A.B.; Su, J.L.; Lambert, M.H.; Willard, D.H.; Sheeley, D.M.; Kost, T.A.; Burkhart, W.; Moyer, M.; Blackburn, R.K.; Pahel, G.L.; Mitchell, J.L.; Hoffman, C.R.; Becherer, J.D. Specific sequence elements are required for the expression of functional tumor necrosis factor-alpha-converting enzyme (TACE) (1999), J. Biol. Chem., 274, 30563-30570.
[Moss 1999] Moss, M.; Becherer, J.D.; Milla, M.; Pahel, G.; Lambert, M.; Andrews, R.; Frye, S.; Haffner, C.; Cowan, D.; Maloney, P.; Dixon, E.P.; Jansen, M.; Vitek, M.P.; Mitchell, J.; Leesnitzer, T.; Warner, J.; Conway, J.; Bickett, D.M.; Bird, M.; Priest, R.; Reinhard, J.; Lin, P. TNF.alpha. converting enzyme (1999), Metalloproteinases as targets for anti-inflammatory drugs, (Bottomley, K. M. K; Bradshaw, D. ; Nixon, J. S. eds. ), , 187-203.
[Nelson 1999] Nelson, K.K.; Schlondorff, J.; Blobel, C.P. Evidence for an interaction of the metalloprotease-disintegrin tumor necrosis factor alpha convertase (TACE) with mitotic arrest deficient 2 (MAD2), and of the metalloprotease-disintegrin MDC9 with a novel MAD2-related protein, MAD2.beta (1999), Biochem. J., 343, 673-680.
[Becherer 2000] Becherer, J.D.; Lambert, M.H.; Andrews, R.C. The tumor necrosis factor-alpha converting enzyme (2000), Handbook of Experimental Pharmacology, (von der Helm, K. ; Korant, B. C. ; Cheronis, J. C. eds. ), 140, 235-258.
[Brou 2000] Brou, C.; Logeat, F.; Gupta, N.; Bessia, C.; LeBail, O.; Doedens, J.R.; Cumano, A.; Roux, P.; Black, R.A.; Israel, A. A novel proteolytic cleavage involved in notch signaling: the role of the disintegrin-metalloprotease TACE (2000), Mol. Cell, 5, 207-216.
[Doedens 2000] Doedens, J.R.; Black, R.A. Stimulation-induced down-regulation of tumor necrosis factor-alpha converting enzyme (2000), J. Biol. Chem., 275, 14598-14607.
[Reddy 2000] Reddy, P.; Slack, J.L.; Davis, R.; Cerretti, D.P.; Kozlosky, C.J.; Blanton, R.A.; Shows, D.; Peschon, J.J.; Black, R.A. Functional analysis of the domain structure of tumor necrosis factor-alpha converting enzyme (2000), J. Biol. Chem., 275, 14608-14614.
[Schloendorff 2000] Schloendorff, J.; Becherer, J.D.; Blobel, C.P. Intracellular maturation and localization of the tumor necrosis factor alpha convertase (TACE) (2000), Biochem. J., 347, 131-138.
[Zhang 2000] Zhang, Y.; Jiang, J.; Black, R.A.; Baumann, G.; Frank, S.J. Tumor necrosis factor-alpha converting enzyme (TACE) is a growth hormone binding protein (GHBP) sheddase: the metalloprotease TACE/ADAM-17 is critical for (PMA-induced) GH receptor proteolysis and GHBP generation (2000), Endocrinology, 141, 4342-4348.
[Holms 2001] Holms, J.; Mast, K.; Marcotte, P.; Elmore, I.; Li, J.; Pease, L.; Glaser, K.; Morgan, D.; Michaelides, M.; Davidsen, S. Discovery of selective hydroxamic acid inhibitors of tumor necrosis factor-alpha converting enzyme (2001), Bioorg. Med. Chem. Lett., 11, 2907-2910.
[Lee 2001] Lee, M.H.; Knauper, V.; Becherer, J.D.; Murphy, G. Full-Length and N-TIMP-3 display equal inhibitory activities toward TNF-alpha convertase (2001), Biochem. Biophys. Res. Commun., 280, 945-950.
[Rabinowitz 2001] Rabinowitz, M.H.; Andrews, R.C.; Becherer, J.D.; Bickett, D.M.; Bubacz, D.G.; Conway, J.G.; Cowan, D.J.; Gaul, M.; Glennon, K.; Lambert, M.H.; Leesnitzer, M.A.; McDougald, D.L.; Moss, M.L.; Musso, D.L.; Rizzolio, M.C. Design of selective and soluble inhibitors of tumor necrosis factor-alpha converting enzyme (TACE) (2001), J. Med. Chem., 44, 4252-4267.
[Skovronsky 2001] Skovronsky, D.M.; Fath, S.; Lee, V.M.Y.; Milla, M.E. Neuronal localization of the TNFalpha converting enzyme (TACE) in brain tissue and its correlation to amyloid plaques (2001), J. Neurobiol., 49, 40-46.
[Tsou 2001] Tsou, C.L.; Haskell, C.A.; Charo, I.F. Tumor necrosis factor-alpha-converting enzyme mediates the inducible cleavage of fractalkine (2001), J. Biol. Chem., 276, 44622-44626.
[Vincent 2001] Vincent, B.; Paitel, E.; Saftig, P.; Frobert, Y.; Hartmann, D.; De Strooper, B.; Grassi, J.; Lopez-Perez, E.; Checler, F. The disintegrins ADAM10 and TACE contribute to the constitutive and phorbol ester-regulated normal cleavage of the cellular prion protein (2001), J. Biol. Chem., 276, 37743-37746.
[Xue 2001] Xue, C.B.; He, X.; Corbett, R.L.; Roderick, J.; Wasserman, Z.R.; Liu, R.Q.; Jaffee, B.D.; Covington, M.B.; Qian, M.; Trzaskos, J.M.; Newton, R.C.; Magolda, R.L.; Wexler, R.R.; Decicco, C.P. Discovery of macrocyclic hydroxamic acids containing biphenylmethyl derivatives at P1', a series of selective TNF-alpha converting enzyme inhibitors with potent cellular activity in the inhibition of TNF-alpha release (2001), J. Med. Chem., 44, 3351-3354.
[Black 2002] Black, R.A. Tumor necrosis factor-alpha converting enzyme (2002), Int. J. Biochem. Cell Biol., 34, 1-5.
[Jin 2002] Jin, G.; Huang, X.; Black, R.; Wolfson, M.; Rauch, C.; McGregor, H.; Ellestad, G.; Cowling, R. A Continuous fluorimetric assay for tumor necrosis factor-alpha converting enzyme (2002), Anal. Biochem., 302, 269-275.
[Kottirsch 2002] Kottirsch, G.; Koch, G.; Feifel, R.; Neumann, U. beta-aryl-succinic acid hydroxamates as dual inhibitors of matrix metalloproteinases and tumor necrosis factor alpha converting enzyme (2002), J. Med. Chem., 45, 2289-2293.
[Lee 2002] Lee, M.H.; Verma, V.; Maskos, K.; Nath, D.; Knauper, V.; Dodds, P.; Amour, A.; Murphy, G. Engineering N-terminal domain of tissue inhibitor of metalloproteinase (TIMP)-3 to be a better inhibitor against tumour necrosis factor-alpha-converting enzyme (2002), Biochem. J., 364, 227-234.
[Mohan 2002] Mohan, M.J.; Seaton, T.; Mitchell, J.; Howe, A.; Blackburn, K.; Burkhart, W.; Moyer, M.; Patel, I.; Waitt, G.M.; Becherer, J.D.; Moss, M.L.; Milla, M.E. The tumor necrosis factor-alpha converting enzyme (TACE): A unique metalloproteinase with highly defined substrate selectivity (2002), Biochemistry, 41, 9462-9469.
[Parkin 2002] Parkin, E.T.; Trew, A.; Christie, G.; Faller, A.; Mayer, R.; Turner, A.J.; Hooper, N.M. Structure-activity relationship of hydroxamate-based inhibitors on the secretases that cleave the amyloid precursor protein, angiotensin converting enzyme, CD23, and pro-tumor necrosis factor-alpha (2002), Biochemistry, 41, 4972-4981.
[Ringel 2006] Ringel, J.; Jesnowski, R.; Moniaux, N.; Luettges, J.; Ringel, J.; Choudhury, A.; Batra, S.K.; Kloeppel, G.; Loehr, M. Aberrant expression of a disintegrin and metalloproteinase 17/tumor necrosis factor-alpha converting enzyme increases the malignant potential in human pancreatic ductal adenocarcinoma (2006), Cancer Res., 66, 9045-9053.
[Bergmeier 2004] Bergmeier, W.; Piffath, C.L.; Cheng, G.; Dole, V.S.; Zhang, Y.; von Andrian, U.H.; Wagner, D.D. Tumor necrosis factor-alpha-converting enzyme (ADAM17) mediates GPIba shedding from platelets in vitro and in vivo (2004), Circ. Res., 95, 677-683.
[Gonzales 2004] Gonzales, P.E.; Solomon, A.; Miller, A.B.; Leesnitzer, M.A.; Sagi, I.; Milla, M.E. Inhibition of the tumor necrosis factor-alpha-converting enzyme by its pro domain (2004), J. Biol. Chem., 279, 31638-31645.
[Solomon 2004] Solomon, A.; Rosenblum, G.; Gonzales, P.E.; Leonard, J.D.; Mobashery, S.; Milla, M.E.; Sagi, I. Pronounced diversity in electronic and chemical properties between the catalytic zinc sites of tumor necrosis factor-alpha-converting enzyme and matrix metalloproteinases despite their high structural similarity (2004), J. Biol. Chem., 279, 31646-31654.
[Canault 2007] Canault, M.; Leroyer, A.S.; Peiretti, F.; Leseche, G.; Tedgui, A.; Bonardo, B.; Alessi, M.; Boulanger, C.M.; Nalbone, G. Microparticles of human atherosclerotic plaques enhance the shedding of the tumor necrosis factor-alpha converting enzyme/ADAM17 substrates, tumor necrosis factor and tumor necrosis factor receptor-1 (2007), Am. J. Pathol., 171, 1713-1723.
[Huang 2007] Huang, A.; Joseph-McCarthy, D.; Lovering, F.; Sun, L.; Wang, W.; Xu, W.; Zhu, Y.; Cui, J.; Zhang, Y.; Levin, J.I. Structure-based design of TACE selective inhibitors: Manipulations in the S1-S3 pocket (2007), Bioorg. Med. Chem., 15, 6170-6181.
[Chun 2008] Chun, K.; Park, S.; Kim, H.M.; Choi, Y.; Kim, M.; Park, C.; Joe, B.; Chun, T.G.; Choi, H.; Lee, H.; Hong, S.H.; Kim, M.S.; Nam, K.; Han, G. Chromen-based TNF-alpha converting enzyme (TACE) inhibitors: Design, synthesis, and biological evaluation (2008), Bioorg. Med. Chem., 16, 530-535.
[Condon 2007] Condon, J.S.; Joseph-McCarthy, D.; Levin, J.I.; Lombart, H.; Lovering, F.E.; Sun, L.; Wang, W.; Xu, W.; Zhang, Y. Identification of potent and selective TACE inhibitors via the S1 pocket (2007), Bioorg. Med. Chem. Lett., 17, 34-39.
[Walcheck 2006] Walcheck, B.; Herrera, A.H.; St.Hill, C.; Mattila, P.E.; Whitney, A.R.; De Leo, F.R. ADAM17 activity during human neutrophil activation and apoptosis (2006), Eur. J. Immunol., 36, 968-976.
[Qu 2007] Qu, D.; Wang, Y.; Esmon, N.L.; Esmon, C.T. Regulated endothelial protein C receptor shedding is mediated by tumor necrosis factor-alpha converting enzyme/ADAM17 (2007), J. Thromb. Haemost., 5, 395-402.
[Obeid 2007] Obeid, D.; Nguyen, J.; Lesavre, P.; Bauvois, B. Differential regulation of tumor necrosis factor-alpha-converting enzyme and angiotensin-converting enzyme by type I and II interferons in human normal and leukemic myeloid cells (2007), Oncogene, 26, 102-110.
[Solomon 2007] Solomon, A.; Akabayov, B.; Frenkel, A.; Milla, M.E.; Sagi, I. Key feature of the catalytic cycle of TNF-alpha converting enzyme involves communication between distal protein sites and the enzyme catalytic core (2007), Proc. Natl. Acad. Sci. USA, 104, 4931-4936.
[Hiasa 2009] Hiasa, M.; Abe, M.; Nakano, A.; Oda, A.; Amou, H.; Kido, S.; Takeuchi, K.; Kagawa, K.; Yata, K.; Hashimoto, T.; Ozaki, S.; Asaoka, K.; Tanaka, E.; Moriyama, K.; Matsumoto, T. GM-CSF and IL-4 induce dendritic cell differentiation and disrupt osteoclastogenesis through M-CSF receptor shedding by up-regulation of TNF-alpha converting enzyme (TACE) (2009), Blood, 114, 4517-4526.
[Maeaettae 2009] Maeaettae, J.A.; Olli, K.; Henttinen, T.; Tuittila, M.T.; Elenius, K.; Salmivirta, M. Removal of cell surface heparan sulfate increases TACE activity and cleavage of ErbB4 receptor (2009), BMC Cell Biol., 10, 5-12.
[Brill 2009] Brill, A.; Chauhan, A.K.; Canault, M.; Walsh, M.T.; Bergmeier, W.; Wagner, D.D. Oxidative stress activates ADAM17/TACE and induces its target receptor shedding in platelets in a p38-dependent fashion (2009), Cardiovasc. Res., 84, 137-144.
[Sisto 2009a] Sisto, M.; Lisi, S.; Lofrumento, D.D.; Caprio, S.; Mitolo, V.; DAmore, M. TNF blocker drugs modulate human TNF-alpha-converting enzyme pro-domain shedding induced by autoantibodies (2009), Immunobiology, 215, 874-883.
[Vahdat 2010] Vahdat, A.M.; Reiners, K.S.; Simhadri, V.L.; Eichenauer, D.A.; Boell, B.; Chalaris, A.; Simhadri, V.R.; Wiegmann, K.; Krell, H.W.; Rose-John, S.; Engert, A.; von Strandmann, E.P.; Hansen, H.P. TNF-alpha-converting enzyme (TACE/ADAM17)-dependent loss of CD30 induced by proteasome inhibition through reactive oxygen species (2010), Leukemia, 24, 51-57.
[Zhao 2011] Zhao, Y.; Yu, J.; Gu, J.; Huang, W. The evaluation of inhibitive effectiveness of the tumour necrosis factor-alpha converting enzyme selective inhibitors by HPLC (2011), J. Enzyme Inhib. Med. Chem., 26, 181-187.
[Kuruppu 2014] Kuruppu, S.; Rajapakse, N.W.; Minond, D.; Smith, A.I. Production of soluble neprilysin by endothelial cells (2014), Biochem. Biophys. Res. Commun., 446, 423-427.
[Breshears 2012] Breshears, L.M.; Schlievert, P.M.; Peterson, M.L. A disintegrin and metalloproteinase 17 (ADAM17) and epidermal growth factor receptor (EGFR) signaling drive the epithelial response to Staphylococcus aureus toxic shock syndrome toxin-1 (TSST-1) (2012), J. Biol. Chem., 287, 32578-32587.
[Minond 2012] Minond, D.; Cudic, M.; Bionda, N.; Giulianotti, M.; Maida, L.; Houghten, R.; Fields, G. Discovery of novel inhibitors of a disintegrin and metalloprotease 17 (ADAM17) using glycosylated and non-glycosylated substrates (2012), J. Biol. Chem., 287, 36473-36487.
[Stawikowska 2013] Stawikowska, R.; Cudic, M.; Giulianotti, M.; Houghten, R.; Fields, G.; Minond, D. Activity of ADAM17 (a disintegrin and metalloprotease 17) is regulated by its noncatalytic domains and secondary structure of its substrates (2013), J. Biol. Chem., 288, 22871-22879.
[Liu 2014] Liu, S.; Liu, S.; Wang, Y.; Liao, Z. The P2/P2 sites affect the substrate cleavage of TNF-alpha converting enzyme (TACE) (2014), Mol. Immunol., 62, 122-128.
[Jing 2015] Jing, Y.; Ni, Z.; Wu, J.; Higgins, L.; Markowski, T.; Kaufman, D.; Walcheck, B. Identification of an ADAM17 cleavage region in human CD16 (FcgammaRIII) and the engineering of a non-cleavable version of the receptor in NK cells (2015), PLoS ONE, 10, e121788.
[Raikwar 2014] Raikwar, N.; Liu, K.; Thomas, C. N-terminal cleavage and release of the ectodomain of Flt1 is mediated via ADAM10 and ADAM 17 and regulated by VEGFR2 and the Flt1 intracellular domain (2014), PLoS ONE, 9, e112794.
[Udechukwu 2017] Udechukwu, M.; Tsopmo, A.; Mawhinney, H.; He, R.; Kienesberger, P.; Udenigwe, C. Inhibition of ADAM17/TACE activity by zinc-chelating rye secalin-derived tripeptides and analogues (2017), RSC Adv., 7, 26361-26369 .
[Lorenzen 2016] Lorenzen, I.; Lokau, J.; Korpys, Y.; Oldefest, M.; Flynn, C.M.; Kuenzel, U.; Garbers, C.; Freeman, M.; Groetzinger, J.; Duesterhoeft, S. Control of ADAM17 activity by regulation of its cellular localisation (2016), Sci. Rep., 6, 35067 .